Transcription factor: ZFAT (zinc finger and AT-hook domain containing)
Species: Homo sapiens
Database: CollecTRI
Content: signed transcription factor to target gene interactions collected from curated and text-mined resources

Targets with no sign in the literature, counted as activated by default (2):
- TAL1 (TAL bHLH transcription factor 1, erythroid differentiation factor): GEREDB; PMID 20660741
- GATA1 (GATA binding protein 1): GEREDB; PMID 20660741
